L-tyrosine 3-nitrase
EC 1.14.15.42
Also called: rufO (gene name); 3-nitro-tyrosine synthase

[Reactions in KEGG]
* Met-Arg-Tyr-Leu-His + Nitric oxide + Oxygen + Reduced ferredoxin + H+ <=> Met-Arg-(3-NO2)-Tyr-Leu-His + H2O + Oxidized ferredoxin (R13422)

[Orthologs]
* L-tyrosine 3-nitrase (rufO, K28017)
